OXTR
Organism: Homo sapiens
Protein name: Oxytocin receptor

Ligands in cell-cell communication lists:
- OXT (Oxytocin-neurophysin 1 proprotein): listed by Baccin 2019 (via LIANA), CellCall (via LIANA), CellChatDB (via LIANA), CellChatDB v2, CellPhoneDB (via LIANA), CellPhoneDB v5, CellTalkDB, Cellinker (via LIANA), ConnectomeDB2025, EMBRACE (via LIANA), Guide to Pharmacology (via LIANA), HPMR (via LIANA), ICELLNET v2, LIANA consensus, LRdb, NicheNet v1, NicheNet v2, OmniPath ligrecextra, Pavlicev 2017, Qiao 2014, Ramilowski 2015, connectomeDB2020, iTALK; OXT signalling; secreted signaling; KEGG: hsa04080; Signaling by Oxytocin; ligand-receptor; secreted ligand; literature supported; stimulation; PMID 30737392, 10519430, 1313946, 7774575, 12660315, 16158071, 7475979, 8955347, 10698266, 35241813, 35851571
- AVP (Vasopressin-neurophysin 2-copeptin): listed by Baccin 2019 (via LIANA), CellPhoneDB (via LIANA), CellPhoneDB v5, CellTalkDB, ConnectomeDB2025, EMBRACE (via LIANA), Guide to Pharmacology (via LIANA), ICELLNET v2, LIANA consensus, LRdb, NicheNet v1, NicheNet v2, OmniPath ligrecextra, Pavlicev 2017, Qiao 2014, Ramilowski 2015, connectomeDB2020, iTALK; Signaling by Vasopressin; ligand-receptor; secreted ligand; literature supported; stimulation; PMID 10858434, 12446593, 15084136, 10519430, 7774575, 11337500, 16158071, 7475979, 8955347, 7921229
- (-)-Morphine: listed by MetaLinksDB; metabolite binding; score 481
- 17alpha-Estradiol: listed by MetaLinksDB; metabolite activation; score 929
- 2-Arachidonyl Glycerol ether: listed by MetaLinksDB; metabolite binding; score 205
- AGT (Angiotensinogen): listed by NicheNet v1; predicted
- ANXA1 (Annexin A1): listed by NicheNet v1; predicted
- APP (Amyloid-beta precursor protein): listed by NicheNet v1; predicted
- Acetaldehyde: listed by MetaLinksDB; metabolite binding; score 322
- Acetylcholine: listed by MetaLinksDB; metabolite activation; score 933
- Adenosine: listed by MetaLinksDB; metabolite binding; score 307
- Alfentanil: listed by MetaLinksDB; metabolite binding; score 273
- Amitriptyline: listed by MetaLinksDB; metabolite binding; score 286
- Amoxapine: listed by MetaLinksDB; metabolite binding; score 214
- Amphetamine: listed by MetaLinksDB; metabolite binding; score 365
- Anandamide: listed by MetaLinksDB; metabolite binding; score 211
- CCK (Cholecystokinin): listed by NicheNet v1; predicted
- Carvedilol: listed by MetaLinksDB; metabolite binding; score 274
- Chlorpromazine: listed by MetaLinksDB; metabolite binding; score 267
- Ciprofloxacin: listed by MetaLinksDB; metabolite binding; score 282
- Clenbuterol: listed by MetaLinksDB; metabolite binding; score 276
- Cyclohexylamine: listed by MetaLinksDB; metabolite binding; score 307
- D-Mannose: listed by MetaLinksDB; metabolite binding; score 322
- Desipramine: listed by MetaLinksDB; metabolite binding; score 280
- Dopamine: listed by MetaLinksDB; metabolite binding; score 609
- EDN1 (Endothelin-1): listed by NicheNet v1; predicted
- EDN2 (Endothelin-2): listed by NicheNet v1; predicted
- EDN3 (Endothelin-3): listed by NicheNet v1; predicted
- Estradiol: listed by MetaLinksDB; metabolite activation; score 948
- F2 (Prothrombin): listed by NicheNet v1; predicted
- GAST (Gastrin): listed by NicheNet v1; predicted
- GCG (Pro-glucagon): listed by NicheNet v1; predicted
- GHRL (Appetite-regulating hormone): listed by NicheNet v1; predicted
- GNRH1 (Progonadoliberin-1): listed by NicheNet v1; predicted
- GRP (Gastrin-releasing peptide): listed by NicheNet v1; predicted
- Glycine: listed by MetaLinksDB; metabolite binding; score 283
- HCRT (Hypocretin neuropeptide precursor): listed by NicheNet v1; predicted
- Histamine: listed by MetaLinksDB; metabolite binding; score 935; metabolite activation
- KISS1 (Metastasis-suppressor KiSS-1): listed by NicheNet v1; predicted
- KNG1 (Kininogen-1): listed by NicheNet v1; predicted
- NMB (Neuromedin-B): listed by NicheNet v1; predicted
- NMS (Neuromedin-S): listed by NicheNet v1; predicted
- NMU (Neuromedin-U): listed by NicheNet v1; predicted
- NPFF (Pro-FMRFamide-related neuropeptide FF): listed by NicheNet v1; predicted
- NPS (Neuropeptide S): listed by NicheNet v1; predicted
- NTS (Neurotensin/neuromedin N): listed by NicheNet v1; predicted
- Norepinephrine: listed by MetaLinksDB; metabolite binding; score 950
- Nortriptyline: listed by MetaLinksDB; metabolite binding; score 286
- Oxymetazoline: listed by MetaLinksDB; metabolite binding; score 270
- PA(16:0/16:0): listed by MetaLinksDB; metabolite binding; score 322
- PE(16:0/16:0): listed by MetaLinksDB; metabolite binding; score 322
- PMCH (Pro-MCH): listed by NicheNet v1; predicted
- PROK1 (Prokineticin-1): listed by NicheNet v1; predicted
- PROK2 (Prokineticin-2): listed by NicheNet v1; predicted
- Palmitic acid: listed by MetaLinksDB; metabolite binding; score 945; metabolite activation
- Polyoxyethylene 40 monostearate: listed by MetaLinksDB; metabolite binding; score 287
- Prazosin: listed by MetaLinksDB; metabolite binding; score 485
- Progesterone: listed by MetaLinksDB; metabolite inhibition; score 966
- Prostaglandin E1: listed by MetaLinksDB; metabolite binding; score 271
- Prostaglandin E2: listed by MetaLinksDB; metabolite binding; score 947
- QRFP (Orexigenic neuropeptide QRFP): listed by NicheNet v1; predicted
- Retinal: listed by MetaLinksDB; metabolite binding; score 322
- SAA1 (Serum amyloid A-1 protein): listed by NicheNet v1; predicted
- Serotonin: listed by MetaLinksDB; metabolite binding; score 928
- TAC1 (Protachykinin-1): listed by NicheNet v1; predicted
- TAC3 (Tachykinin-3): listed by NicheNet v1; predicted
- TRH (Pro-thyrotropin-releasing hormone): listed by NicheNet v1; predicted
- Tamsulosin: listed by MetaLinksDB; metabolite binding; score 325
- Thioproperazine: listed by MetaLinksDB; metabolite binding; score 275
- Thromboxane A2: listed by MetaLinksDB; metabolite inhibition; score 921
- Thymidine: listed by MetaLinksDB; metabolite binding; score 205
- Trazodone: listed by MetaLinksDB; metabolite binding; score 290
- Trehalose: listed by MetaLinksDB; metabolite binding; score 322
- UTS2 (Urotensin-2): listed by NicheNet v1; predicted
- UTS2B (Urotensin-2B): listed by NicheNet v1; predicted
- Uridine 5'-diphosphate: listed by MetaLinksDB; metabolite binding; score 917
- Valsartan: listed by MetaLinksDB; metabolite binding; score 417; metabolite activation
- XCL1 (Lymphotactin): listed by NicheNet v1; predicted
- XCL2 (Cytokine SCM-1 beta): listed by NicheNet v1; predicted
- beta-Ionone: listed by MetaLinksDB; metabolite binding; score 322